glutamate--cysteine ligase
Rhea reaction RHEA:13285 (part 2 of 2)

- Leptospira interrogans serogroup Icterohaemorrhagiae serovar Lai (strain 56601): gshA, Glutamate--cysteine ligase (Q8F4D5; by sequence model)
- Leptospira interrogans serogroup Icterohaemorrhagiae serovar copenhageni (strain Fiocruz L1-130): gshA, Glutamate--cysteine ligase (Q72RD4; by sequence model)
- Leptothrix cholodnii (strain ATCC 51168 / LMG 8142 / SP-6) (Leptothrix discophora (strain SP-6)): Lcho_3225, Putative glutamate--cysteine ligase 2 (B1Y1M1; by sequence model)
- Listeria innocua serovar 6a (strain ATCC BAA-680 / CLIP 11262): gshAB, Glutathione biosynthesis bifunctional protein GshAB (Q926X7; by sequence model)
- Listeria monocytogenes serotype 4b (strain F2365): gshAB, Glutathione biosynthesis bifunctional protein GshAB (Q71VZ1; by sequence model)
- Listeria monocytogenes serovar 1/2a (strain ATCC BAA-679 / EGD-e): gshAB, Glutathione biosynthesis bifunctional protein GshAB (Q8Y3R3; by sequence model)
- Listeria welshimeri serovar 6b (strain ATCC 35897 / DSM 20650 / CCUG 15529 / CIP 8149 / NCTC 11857 / SLCC 5334 / V8): gshAB, Glutathione biosynthesis bifunctional protein GshAB (A0AMA3; by sequence model)
- Mannheimia succiniciproducens (strain KCTC 0769BP / MBEL55E): gshAB, Glutathione biosynthesis bifunctional protein GshAB (Q65RX0; by sequence model)
- Medicago truncatula (Barrel medic) (Medicago tribuloides): GSH1, Glutamate--cysteine ligase, chloroplastic (Q9ZNX6)
- Methylibium petroleiphilum (strain ATCC BAA-1232 / LMG 22953 / PM1): Mpe_A3163, Putative glutamate--cysteine ligase 2 (A2SKM7; by sequence model)
- Micrococcus luteus (strain ATCC 4698 / DSM 20030 / JCM 1464 / CCM 169 / CCUG 5858 / IAM 1056 / NBRC 3333 / NCIMB 9278 / NCTC 2665 / VKM Ac-2230) (Micrococcus lysodeikticus): Mlut_16620, Putative glutamate--cysteine ligase 2 (C5CC09; by sequence model)
- Mycobacterium avium (strain 104): MAV_4721, Putative glutamate--cysteine ligase 2 (A0QLR0; by sequence model)
- Mycobacterium bovis (strain ATCC BAA-935 / AF2122/97): BQ2027_MB0441, Putative glutamate--cysteine ligase 2 (P64694; by sequence model)
- Mycobacterium bovis (strain BCG / Pasteur 1173P2): BCG_0472, Putative glutamate--cysteine ligase 2 (A1KFQ5; by sequence model)
- Mycobacterium bovis (strain BCG / Tokyo 172 / ATCC 35737 / TMC 1019): JTY_0442, Putative glutamate--cysteine ligase 2 (C1AKA9; by sequence model)
- Mycobacterium sp. (strain JLS): Mjls_0563, Putative glutamate--cysteine ligase 2-1 (A3PTZ8; by sequence model); Mjls_4754, Putative glutamate--cysteine ligase 2-2 (A3Q5U2; by sequence model)
- Mycobacterium sp. (strain KMS): Mkms_0585, Putative glutamate--cysteine ligase 2-1 (A1UAE3; by sequence model); Mkms_4460, Putative glutamate--cysteine ligase 2-2 (A1ULE3; by sequence model)
- Mycobacterium sp. (strain MCS): Mmcs_0573, Putative glutamate--cysteine ligase 2 (Q1BEJ0; by sequence model)
- Mycobacterium tuberculosis (strain ATCC 25177 / H37Ra): MRA_0438, Putative glutamate--cysteine ligase 2 (A5TZF9; by sequence model)
- Mycobacterium tuberculosis (strain CDC 1551 / Oshkosh): egtA, Glutamate--cysteine ligase EgtA (P9WPK6; by similarity); MT0448, Putative glutamate--cysteine ligase 2 (P9WPK8; by sequence model)
- Mycobacterium ulcerans (strain Agy99): MUL_1380, Putative glutamate--cysteine ligase 2 (A0PNK6; by sequence model)
- Mycolicibacterium paratuberculosis (strain ATCC BAA-968 / K-10) (Mycobacterium paratuberculosis): MAP_3922, Putative glutamate--cysteine ligase 2 (Q73T00; by sequence model)
- Mycolicibacterium smegmatis (strain ATCC 700084 / mc(2)155) (Mycobacterium smegmatis): MSMEG_0836, Putative glutamate--cysteine ligase 2-1 (A0QQQ2; by sequence model); MSMEG_3326, Putative glutamate--cysteine ligase 2-2 (A0QXJ6; by sequence model); MSMEG_5590, Putative glutamate--cysteine ligase 2-3 (A0R3T8; by sequence model); egtA, Glutamate--cysteine ligase EgtA (A0R5N1; by similarity)
- Mycolicibacterium vanbaalenii (strain DSM 7251 / JCM 13017 / BCRC 16820 / KCTC 9966 / NRRL B-24157 / PYR-1) (Mycobacterium vanbaalenii): Mvan_0736, Putative glutamate--cysteine ligase 2-1 (A1T324; by sequence model); Mvan_4929, Putative glutamate--cysteine ligase 2-2 (A1TEV2; by sequence model)
- Natronomonas pharaonis (strain ATCC 35678 / DSM 2160 / CIP 103997 / JCM 8858 / NBRC 14720 / NCIMB 2260 / Gabara) (Halobacterium pharaonis): gshA, Glutamate--cysteine ligase (Q3IQ21; by sequence model)
- Neurospora crassa (strain ATCC 24698 / 74-OR23-1A / CBS 708.71 / DSM 1257 / FGSC 987): gcs-1, Glutamate--cysteine ligase (Q8X0X0)
- Nicotiana tabacum (Common tobacco): GSH1, Glutamate--cysteine ligase, chloroplastic (Q1W2L8)
- Nitrosospira multiformis (strain ATCC 25196 / NCIMB 11849 / C 71): Nmul_A1548, Putative glutamate--cysteine ligase 2 (Q2Y8S0; by sequence model)
- Nocardia farcinica (strain IFM 10152): NFA_52970, Putative glutamate--cysteine ligase 2-2 (Q5YNU2; by sequence model); NFA_27300, Putative glutamate--cysteine ligase 2-1 (Q5YW64; by sequence model)
- Nocardioides sp. (strain ATCC BAA-499 / JS614): Noca_2970, Putative glutamate--cysteine ligase 2-1 (A1SKY7; by sequence model); Noca_3311, Putative glutamate--cysteine ligase 2-2 (A1SLX8; by sequence model); Noca_3702, Putative glutamate--cysteine ligase 2-3 (A1SN17; by sequence model)
- Onchocerca volvulus: gcs-1, Glutamate--cysteine ligase (Q9NFN6)
- Oryza sativa subsp. indica (Rice): GSH1-2, Glutamate--cysteine ligase B, chloroplastic (A2YL07); GSH1-1, Glutamate--cysteine ligase A, chloroplastic (Q8GU95)
- Oryza sativa subsp. japonica (Rice): GSH1-1, Glutamate--cysteine ligase A, chloroplastic (Q688Q9); GSH1-2, Glutamate--cysteine ligase B, chloroplastic (Q6Z3A3)
- Paenarthrobacter aurescens (strain TC1): AAur_0300, Putative glutamate--cysteine ligase 2-1 (A1R1K8; by sequence model); AAur_2882, Putative glutamate--cysteine ligase 2-2 (A1R8M8; by sequence model); AAur_3665, Putative glutamate--cysteine ligase 2-3 (A1RAU1; by sequence model)
- Paraburkholderia phytofirmans (strain DSM 17436 / LMG 22146 / PsJN) (Burkholderia phytofirmans): Bphyt_3930, Putative glutamate--cysteine ligase 2 (B2T7N6; by sequence model)
- Paraburkholderia xenovorans (strain LB400): Bxeno_A4387, Putative glutamate--cysteine ligase 2 (Q13SL4; by sequence model)
- Paracidovorax citrulli (strain AAC00-1) (Acidovorax citrulli): Aave_0434, Putative glutamate--cysteine ligase 2 (A1TJA3; by sequence model)
- Paracoccus denitrificans (strain Pd 1222): Pden_1633, Putative glutamate--cysteine ligase 2 (A1B2I7; by sequence model)
- Pasteurella multocida (strain Pm70): gshAB, Glutathione biosynthesis bifunctional protein GshAB (Q9CM00; by sequence model)
- Pectobacterium atrosepticum (strain SCRI 1043 / ATCC BAA-672) (Erwinia carotovora subsp. atroseptica): gshA, Glutamate--cysteine ligase (Q6D1T4; by sequence model)
- Pectobacterium carotovorum subsp. carotovorum (strain PC1): gshA, Glutamate--cysteine ligase (C6DCQ5; by sequence model)
- Photobacterium profundum (strain SS9): gshA, Glutamate--cysteine ligase (Q6LMV1; by sequence model)
- Photorhabdus laumondii subsp. laumondii (strain DSM 15139 / CIP 105565 / TT01) (Photorhabdus luminescens subsp. laumondii): gshA, Glutamate--cysteine ligase (Q7N7A4; by sequence model)
- Polaromonas naphthalenivorans (strain CJ2): Pnap_3664, Putative glutamate--cysteine ligase 2 (A1VTI2; by sequence model)
- Polaromonas sp. (strain JS666 / ATCC BAA-500): Bpro_4470, Putative glutamate--cysteine ligase 2 (Q123D5; by sequence model)
- Proteus mirabilis (strain HI4320): gshA, Glutamate--cysteine ligase (B4EUV9; by sequence model)
- Pseudoalteromonas translucida (strain TAC 125): gshA, Glutamate--cysteine ligase (Q3IEB7; by sequence model)
- Pseudomonas aeruginosa (strain ATCC 15692 / DSM 22644 / CIP 104116 / JCM 14847 / LMG 12228 / 1C / PRS 101 / PAO1): gshA, Glutamate--cysteine ligase (Q9HTY6; by sequence model); PA2181, Putative glutamate--cysteine ligase 2 (Q9I1T4; by sequence model)
- Pseudomonas aeruginosa (strain LESB58): gshA, Glutamate--cysteine ligase (B7V3V0; by sequence model); PLES_31441, Putative glutamate--cysteine ligase 2 (B7V9S6; by sequence model)
- Pseudomonas aeruginosa (strain UCBPP-PA14): gshA, Glutamate--cysteine ligase (Q02EG1; by sequence model); PA14_36370, Putative glutamate--cysteine ligase 2 (Q02LX5; by sequence model)
- Pseudomonas entomophila (strain DSM 28517 / CCUG 61470 / CECT 7985 / L48): PSEEN3084, Putative glutamate--cysteine ligase 2 (Q1I926; by sequence model); gshA, Glutamate--cysteine ligase (Q1IGL1; by sequence model)
- Pseudomonas fluorescens (strain ATCC BAA-477 / NRRL B-23932 / Pf-5): PFL_4726, Putative glutamate--cysteine ligase 2 (Q4K7H5; by sequence model); gshA, Glutamate--cysteine ligase (Q4KK14; by sequence model)
- Pseudomonas fluorescens (strain Pf0-1): gshA, Glutamate--cysteine ligase (Q3KJQ5; by sequence model)
- Pseudomonas paraeruginosa (strain DSM 24068 / PA7) (Pseudomonas aeruginosa (strain PA7)): PSPA7_3119, Putative glutamate--cysteine ligase 2 (A6V5Z4; by sequence model); gshA, Glutamate--cysteine ligase (A6VDX9; by sequence model)
- Pseudomonas putida (strain ATCC 47054 / DSM 6125 / CFBP 8728 / NCIMB 11950 / KT2440): PP_3253, Putative glutamate--cysteine ligase 2 (Q88HV0; by sequence model); gshA, Glutamate--cysteine ligase (Q88R90; by sequence model)
- Pseudomonas putida (strain W619): gshA, Glutamate--cysteine ligase (B1JET4; by sequence model)
- Pseudomonas savastanoi pv. phaseolicola (strain 1448A / Race 6) (Pseudomonas syringae pv. phaseolicola (strain 1448A / Race 6)): gshA, Glutamate--cysteine ligase (Q48PX1; by sequence model)
- Pseudomonas syringae pv. syringae: gshA, Glutamate--cysteine ligase (P61379; by sequence model)
- Pseudomonas syringae pv. syringae (strain B728a): gshA, Glutamate--cysteine ligase (Q4ZZU4; by sequence model)
- Pseudomonas syringae pv. tomato (strain ATCC BAA-871 / DC3000): gshA, Glutamate--cysteine ligase (Q88AR1; by sequence model)
- Ralstonia nicotianae (strain ATCC BAA-1114 / GMI1000) (Ralstonia solanacearum): RSc3298, Putative glutamate--cysteine ligase 2 (Q8XU95; by sequence model)
- Ralstonia pickettii (strain 12J): Rpic_3493, Putative glutamate--cysteine ligase 2 (B2UG86; by sequence model)
- Rattus norvegicus (Rat): Gclc, Glutamate--cysteine ligase catalytic subunit (P19468; physiological direction left-to-right; by similarity)
- Rhodococcus jostii (strain RHA1): RHA1_ro08378, Putative glutamate--cysteine ligase 2-4 (Q0RZ64; by sequence model); RHA1_ro04240, Putative glutamate--cysteine ligase 2-3 (Q0S8V5); RHA1_ro02172, Putative glutamate--cysteine ligase 2-2 (Q0SEQ7; by sequence model); RHA1_ro01287, Putative glutamate--cysteine ligase 2-1 (Q0SH75; by sequence model)
- Rhodopirellula baltica (strain DSM 10527 / NCIMB 13988 / SH1): RB4485, Putative glutamate--cysteine ligase 2 (Q7USI0; by sequence model)
- Rhodospirillum rubrum (strain ATCC 11170 / ATH 1.1.1 / DSM 467 / LMG 4362 / NCIMB 8255 / S1): Rru_A2462, Putative glutamate--cysteine ligase 2 (Q2RRI3; by sequence model)
- Roseiflexus castenholzii (strain DSM 13941 / HLO8): Rcas_1802, Putative glutamate--cysteine ligase 2 (A7NK74; by sequence model)
- Roseiflexus sp. (strain RS-1): RoseRS_2615, Putative glutamate--cysteine ligase 2 (A5UWI8; by sequence model)
- Rubrobacter xylanophilus (strain DSM 9941 / JCM 11954 / NBRC 16129 / PRD-1): Rxyl_1350, Putative glutamate--cysteine ligase 2-3 (Q1AWB5; by sequence model); Rxyl_1127, Putative glutamate--cysteine ligase 2-2 (Q1AWY5; by sequence model); Rxyl_0030, Putative glutamate--cysteine ligase 2-1 (Q1B017; by sequence model)
- Ruegeria pomeroyi (strain ATCC 700808 / DSM 15171 / DSS-3) (Silicibacter pomeroyi): SPO2209, Putative glutamate--cysteine ligase 2 (Q5LRC0; by sequence model)
- Saccharophagus degradans (strain 2-40 / ATCC 43961 / DSM 17024): gshA, Glutamate--cysteine ligase (Q21EP1; by sequence model)
- Saccharopolyspora erythraea (strain ATCC 11635 / DSM 40517 / JCM 4748 / NBRC 13426 / NCIMB 8594 / NRRL 2338): SACE_2909, Putative glutamate--cysteine ligase 2-1 (A4FDR2; by sequence model); SACE_4171, Putative glutamate--cysteine ligase 2-2 (A4FHB5; by sequence model)
- Salinispora arenicola (strain CNS-205): Sare_2729, Putative glutamate--cysteine ligase 2 (A8M5J6; by sequence model)
- Salinispora tropica (strain ATCC BAA-916 / DSM 44818 / JCM 13857 / NBRC 105044 / CNB-440): Strop_2542, Putative glutamate--cysteine ligase 2 (A4X7Y6; by sequence model)
- Salmonella agona (strain SL483): ybdK, Putative glutamate--cysteine ligase 2 (B5EYH4; by sequence model); gshA, Glutamate--cysteine ligase (B5F346; by sequence model)
- Salmonella arizonae (strain ATCC BAA-731 / CDC346-86 / RSK2980): gshA, Glutamate--cysteine ligase (A9MFZ5; by sequence model); ybdK, Putative glutamate--cysteine ligase 2 (A9ML47; by sequence model)
- Salmonella choleraesuis (strain SC-B67): gshA, Glutamate--cysteine ligase (Q57KV3; by sequence model); ybdK, Putative glutamate--cysteine ligase 2 (Q57RZ1; by sequence model)
- Salmonella dublin (strain CT_02021853): ybdK, Putative glutamate--cysteine ligase 2 (B5FMI4; by sequence model); gshA, Glutamate--cysteine ligase (B5FSX4; by sequence model)
- Salmonella enteritidis PT4 (strain P125109): ybdK, Putative glutamate--cysteine ligase 2 (B5QUY5; by sequence model); gshA, Glutamate--cysteine ligase (B5QV72; by sequence model)
- Salmonella gallinarum (strain 287/91 / NCTC 13346): ybdK, Putative glutamate--cysteine ligase 2 (B5R705; by sequence model); gshA, Glutamate--cysteine ligase (B5RDE8; by sequence model)
- Salmonella heidelberg (strain SL476): ybdK, Putative glutamate--cysteine ligase 2 (B4TAD4; by sequence model); gshA, Glutamate--cysteine ligase (B4TF06; by sequence model)
- Salmonella newport (strain SL254): ybdK, Putative glutamate--cysteine ligase 2 (B4SXT5; by sequence model); gshA, Glutamate--cysteine ligase (B4T394; by sequence model)
- Salmonella paratyphi A (strain AKU_12601): ybdK, Putative glutamate--cysteine ligase 2 (B5BCW8; by sequence model); gshA, Glutamate--cysteine ligase (B5BEN1; by sequence model)
- Salmonella paratyphi A (strain ATCC 9150 / SARB42): gshA, Glutamate--cysteine ligase (Q5PF10; by sequence model); ybdK, Putative glutamate--cysteine ligase 2 (Q5PMF1; by sequence model)
- Salmonella paratyphi B (strain ATCC BAA-1250 / SPB7): ybdK, Putative glutamate--cysteine ligase 2 (A9MVD3; by sequence model); gshA, Glutamate--cysteine ligase (A9N0B5; by sequence model)
- Salmonella paratyphi C (strain RKS4594): ybdK, Putative glutamate--cysteine ligase 2 (C0PVN0; by sequence model); gshA, Glutamate--cysteine ligase (C0PWL7; by sequence model)
- Salmonella schwarzengrund (strain CVM19633): ybdK, Putative glutamate--cysteine ligase 2 (B4TP54; by sequence model); gshA, Glutamate--cysteine ligase (B4TT00; by sequence model)
- Salmonella typhi: gshA, Glutamate--cysteine ligase (Q8Z4D6; by sequence model); ybdK, Putative glutamate--cysteine ligase 2 (Q8Z8M0; by sequence model)
- Salmonella typhimurium (strain LT2 / SGSC1412 / ATCC 700720): gshA, Glutamate--cysteine ligase (O68838); ybdK, Putative glutamate--cysteine ligase 2 (Q8ZR41; by sequence model)
- Schizosaccharomyces pombe (strain 972 / ATCC 24843) (Fission yeast): gcs1, Glutamate--cysteine ligase (Q09768; curator inference; PMID:8619315)
- Serratia proteamaculans (strain 568): gshA, Glutamate--cysteine ligase (A8GA13; by sequence model)
- Shewanella amazonensis (strain ATCC BAA-1098 / SB2B): gshA, Glutamate--cysteine ligase (A1S4F9; by sequence model)
- Shewanella halifaxensis (strain HAW-EB4): gshA, Glutamate--cysteine ligase (B0TK23; by sequence model)
- Shewanella oneidensis (strain ATCC 700550 / JCM 31522 / CIP 106686 / LMG 19005 / NCIMB 14063 / MR-1): gshA, Glutamate--cysteine ligase (Q8EBF9; by sequence model)
- Shewanella pealeana (strain ATCC 700345 / ANG-SQ1): gshA, Glutamate--cysteine ligase (A8H1U8; by sequence model)
- Shigella boydii serotype 18 (strain CDC 3083-94 / BS512): gshA, Glutamate--cysteine ligase (B2U053; by sequence model)
- Shigella boydii serotype 4 (strain Sb227): gshA, Glutamate--cysteine ligase (Q31X58; by sequence model); ybdK, Putative glutamate--cysteine ligase 2 (Q324W2; by sequence model)
- Shigella dysenteriae serotype 1 (strain Sd197): gshA, Glutamate--cysteine ligase (Q32CN5; by sequence model); ybdK, Putative glutamate--cysteine ligase 2 (Q32J06; by sequence model)
- Shigella flexneri: ybdK, Putative glutamate--cysteine ligase 2 (Q83M14; by sequence model)
- Shigella flexneri serotype 5b (strain 8401): gshA, Glutamate--cysteine ligase (Q0T1B9; by sequence model); ybdK, Putative glutamate--cysteine ligase 2 (Q0T746; by sequence model)
- Shigella sonnei (strain Ss046): gshA, Glutamate--cysteine ligase (Q3YYH0; by sequence model); ybdK, Putative glutamate--cysteine ligase 2 (Q3Z4L2; by sequence model)
- Sodalis glossinidius (strain morsitans): gshA, Glutamate--cysteine ligase (Q2NVK9; by sequence model)
- Solanum lycopersicum (Tomato) (Lycopersicon esculentum): GSH1, Glutamate--cysteine ligase, chloroplastic (O22493)
- Solibacter usitatus (strain Ellin6076): Acid_3926, Putative glutamate--cysteine ligase 2 (Q01ZM2; by sequence model)
- Sorangium cellulosum (strain So ce56) (Polyangium cellulosum (strain So ce56)): sce3587, Putative glutamate--cysteine ligase 2 (A9GS95; by sequence model)
- Streptococcus agalactiae serotype III (strain NEM316): gshAB, Glutathione biosynthesis bifunctional protein GshAB (Q8E399; by sequence model)
- Streptococcus agalactiae serotype V (strain ATCC BAA-611 / 2603 V/R): gshAB, Glutathione biosynthesis bifunctional protein GshAB (Q8DXM9; by sequence model)
- Streptococcus mutans serotype c (strain ATCC 700610 / UA159): gshAB, Glutathione biosynthesis bifunctional protein GshAB (Q8DW15; by sequence model)
- Streptococcus thermophilus (strain ATCC BAA-250 / LMG 18311): gshAB, Glutathione biosynthesis bifunctional protein GshAB (Q5M3J8; by sequence model)
- Streptococcus thermophilus (strain CNRZ 1066): gshAB, Glutathione biosynthesis bifunctional protein GshAB (Q5LYY5; by sequence model)
- Streptomyces avermitilis (strain ATCC 31267 / DSM 46492 / JCM 5070 / NBRC 14893 / NCIMB 12804 / NRRL 8165 / MA-4680): SAV_999, Putative glutamate--cysteine ligase 2-2 (Q82PC4; by sequence model); SAV_751, Putative glutamate--cysteine ligase 2-1 (Q82PX1; by sequence model)
- Streptomyces coelicolor (strain ATCC BAA-471 / A3(2) / M145): SCO7331, Putative glutamate--cysteine ligase 2 (Q9KY07; by sequence model)
- Stutzerimonas stutzeri (strain A1501) (Pseudomonas stutzeri): gshA, Glutamate--cysteine ligase (A4VG81; by sequence model)
- Thermobifida fusca (strain YX): Tfu_2565, Putative glutamate--cysteine ligase 2 (Q47LS4; by sequence model)
- Trichormus variabilis (strain ATCC 29413 / PCC 7937) (Anabaena variabilis): Ava_4113, Putative glutamate--cysteine ligase 2 (Q3M5M3; by sequence model)
- Verminephrobacter eiseniae (strain EF01-2): Veis_0584, Putative glutamate--cysteine ligase 2 (A1WFG0; by sequence model)
- Vibrio campbellii (strain ATCC BAA-1116): gshA, Glutamate--cysteine ligase (A7MZY1; by sequence model)
- Vibrio cholerae serotype O1 (strain ATCC 39315 / El Tor Inaba N16961): gshA, Glutamate--cysteine ligase (Q9KUG5; by sequence model)
- Vibrio parahaemolyticus serotype O3:K6 (strain RIMD 2210633): gshA, Glutamate--cysteine ligase (Q87LS2; by sequence model)
- Vibrio vulnificus (strain CMCP6): gshA, Glutamate--cysteine ligase (Q8DC38; by sequence model)
- Vibrio vulnificus (strain YJ016): gshA, Glutamate--cysteine ligase (Q7MHS5; by sequence model)
- Wigglesworthia glossinidia brevipalpis: gshA, Glutamate--cysteine ligase (Q8D2V5; by sequence model)
- Yersinia enterocolitica serotype O:8 / biotype 1B (strain NCTC 13174 / 8081): gshA, Glutamate--cysteine ligase (A1JK14; by sequence model)
- Yersinia pestis: gshA, Glutamate--cysteine ligase (Q8ZBU2; by sequence model)
- Yersinia pseudotuberculosis serotype I (strain IP32953): gshA, Glutamate--cysteine ligase (Q66E64; by sequence model)

Literature: PMID:11675389, PMID:19966457, PMID:11807262, PMID:15477603, PMID:15180996
